Organism: Ananas comosus
EC: 3.4.22.33
Domains: Peptidase_C1 (PF00112), Inhibitor_I29 (PF08246)

Associated metabolites
Bromelain

Gene Ontology
Molecular function: cysteine-type peptidase activity

Protein: Fruit bromelain (UniProt O23791, HMDBP13954)